RNF183 (ring finger protein 183)
Signalling relations curated in SPIKE. Organism: Homo sapiens.

- Interacts with: EWSR1 (IP) [PMID 16189514, 16713569]; FBP1 (IP) [PMID 16189514]; FATE1 (IP) [PMID 16189514, 16713569]